# SSTR1-SSTR5 complex

Organism: Homo sapiens
Source: CORUM
Cell line: CHO-K1 cells
Purification: fluorescent resonance energy transfer
Reference: PMID 10713101

Subunits (2):
- SSTR1 (somatostatin receptor 1): Somatostatin receptor type 1
- SSTR5 (somatostatin receptor 5): Somatostatin receptor type 5

Functions: G protein-coupled receptor signaling pathway; receptor internalization
Drugs: The ability of the somatostatin analogue SMS 201-995 (SMS, Octreotide) to up-regulate endogenous hSSTR1 by binding to hSSTR5 as shown here may explain the clinical observation of why prolonged treatment of individuals with SMS leads to an escape from the acute effects of the drug. This is because upregulation of receptors such as hSSTR1 may compensate for the desensitized responses of other subtypes interacting with SMS to maintain normal SST responsiveness in target cells such as those in the pituitary and islets that coexpress all of these subtypes (PMID: 10713101).
